# Pdcd1
Organism: Mus musculus
Protein name: Programmed cell death protein 1

Ligands in cell-cell communication lists:
1. Cd274 (Programmed cell death 1 ligand 1): listed by CellChatDB v2, CellTalkDB, ConnectomeDB2025, LIANA mouse consensus, NicheNet v1, OmniPath ligrecextra; PD-L1 signalling; cell-cell contact; stimulation; PMID 23954143, 23417675, 11015443, 18287011, 20587542, 29247197, 21422170, 26681673, 27618663, 21982860, 31757674, 12893276, 18841514, 31802034, 26602187, 12719480, 36657039, 12889478
2. Pdcd1lg2 (Programmed cell death 1 ligand 2): listed by CellChatDB v2, CellTalkDB, ConnectomeDB2025, LIANA mouse consensus, NicheNet v1, OmniPath ligrecextra; PDL2 signalling; cell-cell contact; stimulation; PMID 23954143, 11224527, 11283156, 12810690, 20587542, 31727844, 23417675, 23223433, 12893276
3. Fam3c (Protein FAM3C): listed by LIANA mouse consensus
4. H2-Ea-ps: listed by NicheNet v1; predicted